(-)-16-carbomethoxycleaviminium + NADPH + H(+) = (-)-coronaridine + NADP(+)
Rhea reaction RHEA:81327

Participants:
- (-)-16-carbomethoxycleaviminium [(−)-16-carbomethoxycleaviminium]: CHEBI:231852; formula C21H25N2O2, charge 1; SMILES CCC1=C[C@@H]2C[C@@H](C(=O)OC)c3[nH]c4ccccc4c3CC[N+](=C1)C2
- NADPH [NADPH(4−)]: CHEBI:57783; formula C21H26N7O17P3, charge -4; SMILES NC(=O)C1=CN([C@@H]2O[C@H](COP(=O)([O-])OP(=O)([O-])OC[C@H]3O[C@@H](n4cnc5c(N)ncnc54)[C@H](OP(=O)([O-])[O-])[C@@H]3O)[C@@H](O)[C@H]2O)C=CC1
- H(+) [hydron]: CHEBI:15378; formula H, charge 1; SMILES [H+]
- (-)-coronaridine [(−)-coronaridine(1+)]: CHEBI:146232; formula C21H27N2O2, charge 1; SMILES CC[C@H]1C[C@H]2C[N@@H+]3CCc4c([nH]c5ccccc45)[C@](C(=O)OC)(C2)[C@H]13
- NADP(+) [NADP(3−)]: CHEBI:58349; formula C21H25N7O17P3, charge -3; SMILES NC(=O)c1ccc[n+]([C@@H]2O[C@H](COP(=O)([O-])OP(=O)([O-])OC[C@H]3O[C@@H](n4cnc5c(N)ncnc54)[C@H](OP(=O)([O-])[O-])[C@@H]3O)[C@@H](O)[C@H]2O)c1
Reaction SMILES (left to right): [H][C@@]12C=C(CC)C=[N+](CC/C3=C(/NC4=C3C=CC=C4)[C@H](C(=O)OC)C1)C2.NC(=O)C1=CN([C@@H]2O[C@H](COP(=O)([O-])OP(=O)([O-])OC[C@H]3O[C@@H](N4C=NC5=C4N=CN=C5N)[C@H](OP(=O)([O-])[O-])[C@@H]3O)[C@@H](O)[C@H]2O)C=CC1.[H+]>>[H][C@@]12C[C@H](CC)[C@]3([H])[N@@H+](CCC4=C(NC5=C4C=CC=C5)[C@]3(C(=O)OC)C1)C2.NC(=O)C1=CC=C[N+]([C@@H]2O[C@H](COP(=O)([O-])OP(=O)([O-])OC[C@H]3O[C@@H](N4C=NC5=C4N=CN=C5N)[C@H](OP(=O)([O-])[O-])[C@@H]3O)[C@@H](O)[C@H]2O)=C1
Status: approved, chemically balanced.

Enzymes curated in Swiss-Prot (2 proteins, 1 organisms):
- Tabernanthe iboga (Iboga): DPAS2, Dihydroprecondylocarpine acetate synthase 2 (A0A5B8X8Z0; physiological direction left-to-right; experimental; PMID:31364847); DPAS1, Dihydroprecondylocarpine acetate synthase 1 (A0A5B8XAH0; physiological direction left-to-right; experimental; PMID:31364847)

Literature: PMID:32066966, PMID:38319969, PMID:31364847
